RHEA:79735: sungeidine E + 3'-phosphoadenylyl sulfate = sulfosungeidine E + adenosine 3',5'-bisphosphate + H(+)

Participants:
- sungeidine E: CHEBI:220885; formula C30H23NO4S, charge 0; SMILES CC1=CC(=O)[C@H]2c3ccccc3[C@H]3[C@@H]1[C@@H]2CN3c1ccc2c3c(c4c(cc13)C=C[C@@H](O)[C@@H]4O)SC2=O
- 3'-phosphoadenylyl sulfate [3'-phosphonato-5'-adenylyl sulfate(4−)]: CHEBI:58339; formula C10H11N5O13P2S, charge -4; SMILES Nc1ncnc2c1ncn2[C@@H]1O[C@H](COP(=O)([O-])OS(=O)(=O)[O-])[C@@H](OP(=O)([O-])[O-])[C@H]1O
- sulfosungeidine E: CHEBI:230533; formula C30H22NO7S2, charge -1; SMILES CC1=CC(=O)[C@H]2c3ccccc3[C@H]3[C@@H]1[C@@H]2CN3c1ccc2c3c(c4c(cc13)C=C[C@@H](O)[C@@H]4OS(=O)(=O)[O-])SC2=O
- adenosine 3',5'-bisphosphate [adenosine 3',5'-bismonophosphate(4−)]: CHEBI:58343; formula C10H11N5O10P2, charge -4; SMILES Nc1ncnc2c1ncn2[C@@H]1O[C@H](COP(=O)([O-])[O-])[C@@H](OP(=O)([O-])[O-])[C@H]1O
- H(+) [hydron]: CHEBI:15378; formula H, charge 1; SMILES [H+]
Reaction SMILES (left to right): CC1=CC(=O)[C@H]2C3=C(C=CC=C3)[C@H]3[C@@H]1[C@@H]2CN3C1=C2C=C3C=C[C@@H](O)[C@H](O)C3=C3SC(=O)C(=C23)C=C1.NC1=NC=NC2=C1N=CN2[C@@H]1O[C@H](COP(=O)([O-])OS(=O)(=O)[O-])[C@@H](OP(=O)([O-])[O-])[C@H]1O>>CC1=CC(=O)[C@H]2C3=C(C=CC=C3)[C@H]3[C@@H]1[C@@H]2CN3C1=C2C=C3C=C[C@@H](O)[C@H](OS(=O)(=O)[O-])C3=C3SC(=O)C(=C23)C=C1.NC1=NC=NC2=C1N=CN2[C@@H]1O[C@H](COP(=O)([O-])[O-])[C@@H](OP(=O)([O-])[O-])[C@H]1O.[H+]
Status: approved, chemically balanced.

Literature: PMID:31922407
